Pde1b (MGI:MGI:97523)
Organism: Mus musculus
Type: Gene Ontology causal activity model

Annotated activities:
- Pde1b has calmodulin-activated 3',5'-cyclic-GMP phosphodiesterase activity [sequence orthology: PMID 7568196]
- Pde1b has calmodulin-activated dual specificity 3',5'-cyclic-GMP, 3',5'-cyclic-AMP phosphodiesterase activity [sequence orthology: PMID 7568196]
- Pde1b has cyclic-nucleotide phosphodiesterase activity; causally upstream of, positive effect (+) dopamine catabolic process (occurs in corpus striatum) [mutant phenotype, sequence orthology: PMID 17559891, PMID 9003415]
- Pde1b acts causally upstream of or within signal transduction [mutant phenotype: PMID 12077213]
- Pde1b acts causally upstream of or within response to amphetamine [genetic interaction: PMID 17010100]
- Pde1b acts causally upstream of or within locomotory behavior [mutant phenotype: PMID 17559891]
- Pde1b acts causally upstream of or within visual learning [genetic interaction: PMID 17010100]
- Pde1b acts causally upstream of or within serotonin metabolic process (occurs in corpus striatum) [mutant phenotype: PMID 17559891]